Possible Homo sapiens genes, matched automatically to the figure's text: MTG1, RAC1, VAV1, VAV2, VAV3, IL6, CDK9, JAK1, JAK2, JAK3, TYK2, STAT3

Caption: A simplified scheme of the Rac1/pSTAT3 pathway. 6-TGN 6-thioguanine nucleotides, 6-TGTP 6-thioguanine triphosphate, gp130 G-protein 130, IL-6 Interleukine-6, JAK Janus Kinase, Rac-1 Ras-related C3 botulinum toxin substrate-1, STAT3 Signal transducer and activator of transcription 3, Vav guanine nucleotide exchange factor.
Paper: A report on the potential of Rac1/pSTAT3 protein levels in T lymphocytes to assess the pharmacodynamic effect of thiopurine therapy in Inflammatory Bowel Disease patients. Debbie S. Deben, et al. Sci Rep. 2022;12:15806. PMC9500076, F2
Pathway figure: Report on the potential of Rac1/pSTAT3 protein levels in T lymphocytes to assess the pharmacodynamic effect of thiopurine therapy in Inflammatory Bowel Disease patients
